Organism: Pseudomonas aeruginosa PAO1
Source: CollecTF

Activated targets (11):
- PA3920, metal transporting P-type ATPase: site GGCTTGACCTTGACACGATGTCAAGGCTGAACCT at NC_002516.2:4389128-4389161, Beta-gal reporter assay, DNA-array expression analysis, EMSA, PSSM site search, PMID 20233934
Operon PA3519 to PA3515
  - PA3519, hypothetical protein: site TGCTTGACCTTGCCACCGTGGCAAGCTTTACGGT at NC_002516.2:3936873-3936906, Beta-gal reporter assay, DNA-array expression analysis, EMSA, PSSM site search, PMID 20233934
  - PA3518, hypothetical protein
  - PA3517, adenylosuccinate lyase
  - PA3516, adenylosuccinate lyase
  - PA3515, hypothetical protein
Operon PA3523 to PA3521
  - PA3523, resistance-nodulation-cell division (RND) efflux membrane fusion protein: site GGGTTGACCTTGCCAAGGTGTCAAGGTCGATAAC at NC_002516.2:3943869-3943902, Beta-gal reporter assay, DNA-array expression analysis, EMSA, PSSM site search, PMID 20233934
  - PA3522, resistance-nodulation-cell division (RND) efflux transporter
  - PA3521, hypothetical protein
- PA3575, hypothetical protein: site GGATTGACCTTGACACCATGTCAAGGTCGAAAAT at NC_002516.2:4007357-4007390, Beta-gal reporter assay, DNA-array expression analysis, EMSA, PSSM site search, PMID 20233934
- PA3520, hypothetical protein: site GAGTTGACCTTGTCACGATGGCAGGACTCATGGT at NC_002516.2:3937463-3937496, Beta-gal reporter assay, DNA-array expression analysis, EMSA, PSSM site search, PMID 20233934

Regulon: CueR regulon
Regulator gene: Q9HV30, protein CueR
